# profilin-like protein
KEGG ortholog K14141
Symbol: PFNL

## Pathways
Toxoplasmosis (map05145)

## References
Yarovinsky F et al. TLR11 activation of dendritic cells by a protozoan profilin-like protein. Science 308:1626-9 (2005) PMID:15860593
